# CMG helicase complex
Organism: Saccharomyces cerevisiae S288C
Complex Portal accession: CPX-297
Also called: Cdc45-MCM-GINS complex

DNA helicase that unwinds or rearranges duplex DNA during replication, recombination and repair. Surrounds the leading strand during DNA replication and recruits the DNA polymerase epsilon complex (CPX-2110) for leading-strand synthesis. CDC45 adds the GINS complex (CPX-1641) onto each MCM2-7 complex (CPX-2944) to form two active CMG helicases that surround each strand of parental DNA. CMG then translocates along single-strand DNA in the 3-prime to 5-prime direction for bidirectional replication. The complex unwinds duplex regions up to 500 bp.

Properties: The complex has a 20 A diameter opening at the bottom N-terminal domain (NTD) ring of the the MCM2-7 core forms a two-tiered ring structure, where the leading strand exits the MCM2-7 axial channel. The axial channel in the NTD ring is partially obstructed by two protruding loops that connect the first two beta-strands of the OB sub-domains (IPR033762) in MCM4 and MCM7 which are positioned directly below the ssDNA pore of the C-terminal domain (CTD)-the MCM2-7 complex ring where DNA enters. The CTD motor ring appears to tilt up and down relative to a rigid NTD ring-CDC45-GINS platform

Gene Ontology: CMG complex (GO:0071162); ATP binding (GO:0005524); single-stranded DNA binding (GO:0003697); nuclear replication fork (GO:0043596); DNA helicase activity (GO:0003678); nucleus (GO:0005634); DNA replication (GO:0006260)

Components:
the complex GINS complex (CPX-1641)
the complex MCM complex (CPX-2944)
CDC45 (Cell division control protein 45, UniProt Q08032)

All protein subunits: CDC45, MCM2, MCM3, MCM4, MCM5, MCM6, MCM7, PSF1, PSF2, PSF3, SLD5
EC: 3.6.4.12
PDB structures: 3jc6, 3jc5, 3jc7
EMDB maps: EMD-6534, EMD-6535, EMD-6536
Evidence: physical interaction evidence used in manual assertion (ECO:0000353); intact:EBI-16196015